Relations of Homo sapiens SDC1 in Comparative Toxicogenomics Database, through Pathway Commons
Gene-to-gene relations here were derived automatically, often by joining two papers through a shared chemical. They need not mean that one gene acts on the other.

SDC1 changes the state of MIF [PMID 26852939].
SDC1 has its state changed by IFNG; OGA; TNF.
SDC1 is affected by (S)-colchicine [PMID 24211769]; 1-naphthyl isothiocyanate [PMID 27344345]; 17alpha-ethynylestradiol [PMID 27344345]; 2,3,7,8-tetrachlorodibenzodioxine [PMID 29704546]; 2-methylcholine [PMID 21179406]; Apratastat [PMID 19875451]; Arsenic [PMID 25304211]; Arsenic Trioxide [PMID 19128835]; CH-223191 [PMID 29704546]; Copper [PMID 20971185]; FR900359 [PMID 37730182]; N(alpha)-methyl-L-tryptophan [PMID 31054353]; Resveratrol [PMID 23557933]; acrolein [PMID 32699268]; acrylamide [PMID 32763439]; adenine [PMID 24211769]; afimoxifene [PMID 16849584]; aflatoxin B1 [PMID 20106945, 21632981, 27153756]; all-trans-retinoic acid [PMID 16604517, 23724009]; alpha-pinene [PMID 32699268]; benzo[a]pyrene [PMID 20106945, 21632981, 27901495]; beta-naphthoflavone [PMID 32858204]; bisphenol A [PMID 25181051, 27685785, 30816183, 32528016, 34947998]; cadmium atom [PMID 35908931]; calcitriol [PMID 26485663].
SDC1 is affected by camptothecin [PMID 17374387]; chloropicrin [PMID 26352163]; cisplatin [PMID 21151649, 24211769, 27392435]; cobalt dichloride [PMID 19376846]; colforsin daropate hydrochloride [PMID 35908931]; copper(II) sulfate [PMID 19549813]; cyclosporin A [PMID 20106945, 25562108, 27344345]; daunorubicin [PMID 17374387]; deoxynivalenol [PMID 33890134]; dexamethasone [PMID 9531328]; dioxygen [PMID 26516004]; doxorubicin [PMID 30031762]; enzyme inhibitor [PMID 23301498]; ethyl methanesulfonate [PMID 23649840]; etoposide [PMID 17374387]; formaldehyde [PMID 23649840]; heparin [PMID 26476401]; hydroxychloroquine [PMID 28863153]; ivermectin [PMID 32959892]; ketoconazole [PMID 36621641, 37077353]; methotrexate [PMID 28863153]; methyl methanesulfonate [PMID 23649840, 24211769]; methylarsonous acid [PMID 23487506]; methyltestosterone [PMID 27344345]; obeticholic acid [PMID 27939613].
SDC1 is affected by oxaliplatin [PMID 17762391, 25729387]; ozone [PMID 32699268]; paracetamol [PMID 21420995, 22230336, 29067470]; perfluorooctanoic acid [PMID 37738295]; phorbol 13-acetate 12-myristate [PMID 19875451, 26852939]; polycyclic arene [PMID 30753342]; progesterone [PMID 18037150, 20726854, 21795739, 23018184]; raloxifene hydrochloride [PMID 14699072]; sodium arsenite [PMID 34032870]; sulfasalazine [PMID 28863153]; sunitinib [PMID 31533062]; thimerosal [PMID 27188386]; valproic acid [PMID 28001369, 29501571]; volatile organic compound [PMID 32699268]; zoledronic acid [PMID 24714768].